ANKFY1: innate immunity interactions
Curated in InnateDB. Organism: Homo sapiens.

GRK5 physically associates with ANKFY1 (physical association). pull down, epithelial cell, breast adenocarcinoma cell line, PMID 22952844